cyclohexane-1-carboxylate degradation (anaerobic)

Organisms with evidence: Rhodopseudomonas palustris, Syntrophus aciditrophicus
Source: MetaCyc
The source copy stores no step order; order and directions below are inferred from shared metabolites.

Identifier: PWY-301
Synonyms: anaerobic cyclohexane carboxylate degradation; anaerobic cyclohexane-1-carboxylate degradation
Pathway class: Carboxylic Acid Degradation
Expected taxonomic range: Pseudomonadota

Reaction steps:
1. cyclohexane-1-carboxylate + coenzyme A + ATP + H2O => H+ + cyclohexane-1-carbonyl-CoA + AMP + 2 phosphate (EC 6.2.1.-; R281-RXN)
   enzyme: cyclohexanecarboxylate-CoA ligase [Rhodopseudomonas palustris], encoded by aliA (O07454)
2. cyclohexane-1-carbonyl-CoA + an oxidized electron-transfer flavoprotein + H+ <=> cyclohex-1-ene-1-carbonyl-CoA + a reduced electron-transfer flavoprotein (EC 1.3.8.11; R282-RXN)
   enzyme: cyclohexane-1-carbonyl-CoA dehydrogenase [Syntrophus aciditrophicus], encoded by SYN_02586 (SYNAS_02210); cofactors: FAD; inhibited by cyclohex-1-ene-1-carbonyl-CoA (competitive)
   enzyme: cyclohexanecarboxyl-CoA dehydrogenase [Rhodopseudomonas palustris], encoded by aliB (O07455)

Genes (3): aliA, SYN_02586, aliB
